Reaction: Protein for biomass lactis specific v3 (MNXM1092428) + 2000 GDP (MNXM1103285) + 49 a tRNACys (MNXM162355) + 306 ADP (MNXM40333) + 55 a tRNAGln (MNXM71) + 87 a tRNAAla (MNXM89576) + 59 a tRNAGly (MNXM90340) + 47 tRNAAsn (MNXM90665) + 43 a tRNAPro (MNXM90667) + 30 a tRNATyr (MNXM90668) + 42 a tRNAArg (MNXM90751) + 47 tRNAasp (MNXM90752) + 40 a tRNAPhe (MNXM90753) + 8 a tRNATrp (MNXM90755) + 18 a tRNAHis (MNXM90878) + 58 a tRNAIle (MNXM90879) + 88 a tRNALeu (MNXM90880) + 56 a tRNALys (MNXM90881) + 20 elongator tRNAMet (MNXM90882) + 66 a tRNAThr (MNXM90883) + 73 a tRNAVal (MNXM90885) + 55 a tRNAglu (MNXM90886) + 59 a tRNAser (MNXM91028) + 2306 phosphate (MNXM9) = 2000 GTP (MNXM1103553) + 306 ATP (MNXM3) + 49 L-Cysteinyl-tRNA(Cys) (MNXM729658) + 47 L-Aspartyl-tRNA(Asp) (MNXM730163) + 55 L-Glutamyl-tRNA(Glu) (MNXM731032) + 43 L-Prolyl-tRNA(Pro) (MNXM732982) + 88 L-Leucyl-tRNA(Leu) (MNXM739505) + 47 L-Asparaginyl-tRNA(Asn) (MNXM741177) + 59 Glycyl-tRNA(Gly) (MNXM741182) + 40 L-Phenylalanyl-tRNA(Phe) (MNXM741195) + 8 L-Tryptophanyl-tRNA(Trp) (MNXM741200) + 55 L-Glutaminyl-tRNA(Gln) (MNXM741205) + 87 L-Alanyl-tRNA(Ala) (MNXM741209) + 30 L-Tyrosyl-tRNA(Tyr) (MNXM741214) + 18 L-Histidyl-tRNA(His) (MNXM741219) + 58 L-Isoleucyl-tRNA(Ile) (MNXM741224) + 42 L-Arginyl-tRNA(Arg) (MNXM741229) + 66 L-Threonyl-tRNA(Thr) (MNXM741234) + 56 L-Lysine-tRNA (Lys) (MNXM741241) + 73 L-Valyl-tRNA(Val) (MNXM741266) + 20 L-Methionyl-tRNA (Met) (MNXM741322) + 59 L-Seryl-tRNA(Ser) (MNXM741350) + 2307 H2O (WATER)
Not balanced or not checked.

The same reaction in each source database:
- BiGG: 0.306 ADP C10H12N5O10P2 + 2 GDP C10H12N5O11P2 + 2.306 H+ + 2.306 Phosphate + 0.087 TRNA(Ala) + 0.042 TRNA(Arg) + 0.047 TRNA Asn  C10H17O10PR2 + 0.047 TRNA(Asp) + 0.049 TRNA(Cys) + 0.055 TRNA(Gln) + 0.055 TRNA (Glu) + 0.059 TRNA(Gly) + 0.018 TRNA(His) + 0.058 TRNA(Ile) + 0.088 TRNA(Leu) + 0.056 TRNA(Lys) + 0.02 TRNA(Met) + 0.04 TRNA(Phe) + 0.043 TRNA(Pro) + 0.059 TRNA(Ser) + 0.066 TRNA(Thr) + 0.008 TRNA(Trp) + 0.03 TRNA(Tyr) + 0.073 TRNA(Val) + 0.001 Protein for biomass  lactis specific  v3 = 0.087 L-Alanyl-tRNA(Ala) + 0.042 L-Arginyl-tRNA(Arg) + 0.047 L-Asparaginyl-tRNA(Asn) + 0.047 L-Aspartyl-tRNA(Asp) + 0.306 ATP C10H12N5O13P3 + 0.049 L-Cysteinyl-tRNA(Cys) + 0.055 L-Glutaminyl-tRNA(Gln) + 0.055 L-Glutamyl-tRNA(Glu) + 0.059 Glycyl-tRNA(Gly) + 2 GTP C10H12N5O14P3 + 2.307 H2O H2O + 0.018 L-Histidyl-tRNA(His) + 0.058 L-Isoleucyl-tRNA(Ile) + 0.088 L-Leucyl-tRNA(Leu) + 0.056 L-Lysine-tRNA (Lys) + 0.02 L-Methionyl-tRNA (Met) + 0.04 L-Phenylalanyl-tRNA(Phe) + 0.043 L-Prolyl-tRNA(Pro) + 0.059 L-Seryl-tRNA(Ser) + 0.066 L-Threonyl-tRNA(Thr) + 0.008 L-Tryptophanyl-tRNA(Trp) + 0.03 L-Tyrosyl-tRNA(Tyr) + 0.073 L-Valyl-tRNA(Val)

Names: Protein synthesis LLA for lactis v3

Source identifiers: BiGG PROTS_LLA_v3
MetaNetX MNXR162368
